G protein signalling pathway of Neurospora crassa
Structural composition and functional diversities of G proteins in fungi. Yuanyuan Xia, et al. Mycology. 2025 Aug 31;17(2). PMC13267034, F3

The G protein signalling pathway of Neurospora crassa. In N. crassa, the G protein-mediated cAMP pathway is essential for vegetative growth and asexual development. The pheromone receptors PRE-1 and GPR-1 transmit external signals for sexual development via GNA-1, initiating this process. Additionally, Asm-1, the homolog of Aspergillus nidulans StuA, is a transcription factor regulating reproductive development in N. crassa. GNA-1, acting with its upstream carbon source receptor GPR-4, also plays a key role in regulating biomass accumulation during vegetative growth. Gα: GNA-1, GNA-2, and GNA-3; Gβ: GNB-1; Gγ: GNG-1; Cr-1 is adenylate cyclase. The dotted line represents the speculated result, and the solid line represents the verified result. This figure was created with BioGDP.com
